Ortholog: camelliol C synthase
KEGG ortholog K15822
Symbol: CAMS1, LUP3
EC: 5.4.99.38

Reactions catalysed:
(S)-2,3-Epoxysqualene <=> Camelliol C (R09713)

Pathways:
Sesquiterpenoid and triterpenoid biosynthesis (map00909)

Functional classification:
Enzymes > 5. Isomerases > 5.4  Intramolecular transferases > 5.4.99  Transferring other groups > 5.4.99.38  camelliol C synthase

Genes in model organisms:
Arabidopsis thaliana (thale cress): CAMS1

Cross-references:
GO: 0042300

References:
Kolesnikova MD et al. Arabidopsis camelliol C synthase evolved from enzymes that make pentacycles. Org Lett 9:5223-6 (2007) doi:10.1021/ol702399g
